Inhibition of JAK3 leads to Blockade of STAT5 phosphorylation
Key event relationship 2024, AOP-Wiki
Upstream event: Inhibition of JAK3
Downstream event: Blockade of STAT5 phosphorylation

Taxa (evidence): Homo sapiens (high), Mus musculus (high)
Life stages: All life stages (high)
Sex: Unspecific (high)

Part of:
- Inhibition of JAK3 leading to impairment of T-Cell Dependent Antibody Response (AOP 315)

Description:
Nelson et al. reported that a membrane proximal region of the interleukin-2 receptor gamma c chain sufficient for Jak kinase activation and induction of proliferation in T cells (Nelson, et al. 1996). Furthermore, Kirken RA et al. demonstrated that activation of JAK3, but not JAK1, is critical for IL-2-induced proliferation and STAT5 recruitment by a COOH-terminal region of the IL-2 receptor beta-chain (Kirken, et al. 1995). Therefore, STAT activation is regulated by JAK via phosphorylation. Thus, JAK inhibitors commonly interfere with STAT activation.

Weight of evidence:
STAT5 refer to two proteins that share 94% structural homology and are transcribed from separate genes, STAT5A and STAT5B. Binding of these extracellular ligands to their target receptors induces the activation of receptor-associated JAK kinases that phosphorylate key tyrosine residues within the receptor, providing docking sites for the SRC homology 2 (SH2) domains of the inactive cytoplasmic STAT5 monomers. STAT5 is then phosphorylated at specific tyrosine residues, either Y694 (STAT5A) or Y699 (STAT5B) of the C-terminus. Subsequently, STAT5 undergoes a conformational change and phosphorylated STAT5 monomers form either homo- or hetero- STAT5X-STATX dimers through reciprocal phosphotyrosine–SH2 interactions (Cumaraswamy, et al. 2014, Tothova, et al. 2021). This means that STAT5 will never be activated without this phosphorylation step by JAK3.

Biological plausibility:
STAT5 plays a major role in regulating vital cellular functions, such as proliferation, differentiation, and apoptosis, of hematopoietic and immune cells (Wakao, et al. 1992). STAT5 is activated by JAK3 phosphorylation of a single tyrosine residue (Y694).

Empirical evidence:
GM-CSF-induced phosphorylation of STAT5 is inhibited by the RB1 selective JAK3 inhibitor. This suggests that JAK3 inhibition downregulates STAT5-dependent cytokine signaling (Al-Shami, et al. 1998).

Quantitative understanding:
The fluorescence intensity of phospho-STAT5 in CD3-positive lymphocytes was reportedly increased upon incubation of peripheral blood with IL-2. Peficitinib is a pan-JAK family inhibitor that can inhibit STAT5 phosphorylation in a concentration-dependent manner with a mean IC50 of 124 nM (101 and 147 nM for two rats). The effect of peficitinib on IL-2 stimulated STAT5 phosphorylation in human peripheral T cells has been evaluated. In parallel with results obtained from rats, the fluorescence intensity of phospho-STAT5 in CD3-positive lymphocytes increased in human peripheral blood after the addition of IL-2, but peficitinib inhibited STAT5 phosphorylation in a dose-dependent manner with a mean IC50 of 127 nM in human lymphocytes (Gianti and Zauhar 2015).

Response-response relationship:
MIE:
Dose-response analysis of the effects of RB1 on JAK3 kinase activity showed that RB1 inhibits JAK3 kinase activity in a dose-dependent manner with an IC50 value of 40 nM, without inhibiting JAK1, JAK2, or TYK2 (Pei, et al. 2018).
Normal rats were administered peficitinib at 10 and 20 mg/kg. Thirteen hours later, the animals were bled and STAT5 phosphorylation was assessed. IL-2-induced STAT5 phosphorylation of CD3-positive lymphocytes in peripheral blood from the peficitinib-treated rats was suppressed by 37% at a dose of 10 mg/kg and 78% at 20 mg/kg (Gianti and Zauhar 2015).

Time scale:
The enzymatic activities against JAK1, JAK2, JAK3, and TYK2 were immediately tested in CTLL-2 cells using a Caliper Mobility Shift Assay with an ATP concentration at Km (Pei, et al. 2018). CTLL-2 cells were treated with 10 µM adenosine (plus coformycin) for 15 min at 37°C and then stimulated with IL-2 (10 U/mL) for different lengths of time (5 min-12 h). Adenosine dramatically decreased dose-dependent STAT5A/B tyrosine phosphorylation in response to IL-2 over the entire 12 h time course (Zhang, et al. 2004).

References:
Al-Shami A, Mahanna W, Naccache PH. 1998. Granulocyte-macrophage colony-stimulating factor-activated signaling pathways in human neutrophils. Selective activation of Jak2, Stat3, and Stat5b. J Biol Chem 273:1058-1063. DOI: 10.1074/jbc.273.2.1058.
Cumaraswamy AA, Lewis AM, Geletu M, Todic A, Diaz DB, Cheng XR, Brown CE, Laister RC, Muench D, Kerman K, Grimes HL, Minden MD, Gunning PT. 2014. Nanomolar-Potency Small Molecule Inhibitor of STAT5 Protein. ACS Med Chem Lett 5:1202-1206. DOI: 10.1021/ml500165r.
Gianti E, Zauhar RJ. 2015. An SH2 domain model of STAT5 in complex with phospho-peptides define "STAT5 Binding Signatures". J Comput Aided Mol Des 29:451-470. DOI: 10.1007/s10822-015-9835-6.
Kirken RA, Rui H, Malabarba MG, Howard OM, Kawamura M, O'Shea JJ, Farrar WL. 1995. Activation of JAK3, but not JAK1, is critical for IL-2-induced proliferation and STAT5 recruitment by a COOH-terminal region of the IL-2 receptor beta-chain. Cytokine 7:689-700. DOI: S1043466685700816 [pii]
10.1006/cyto.1995.0081.
Nelson BH, Lord JD, Greenberg PD. 1996. A membrane-proximal region of the interleukin-2 receptor gamma c chain sufficient for Jak kinase activation and induction of proliferation in T cells. Mol Cell Biol 16:309-317. DOI: 10.1128/MCB.16.1.309.
Pei H, He L, Shao M, Yang Z, Ran Y, Li D, Zhou Y, Tang M, Wang T, Gong Y, Chen X, Yang S, Xiang M, Chen L. 2018. Discovery of a highly selective JAK3 inhibitor for the treatment of rheumatoid arthritis. Sci Rep 8:5273. DOI: 10.1038/s41598-018-23569-y.
Tothova Z, Tomc J, Debeljak N, Solar P. 2021. STAT5 as a Key Protein of Erythropoietin Signalization. Int J Mol Sci 22. DOI: 7109 [pii]10.3390/ijms22137109ijms22137109 [pii].
Wakao H, Schmitt-Ney M, Groner B. 1992. Mammary gland-specific nuclear factor is present in lactating rodent and bovine mammary tissue and composed of a single polypeptide of 89 kDa. J Biol Chem 267:16365-16370.
Zhang H, Conrad DM, Butler JJ, Zhao C, Blay J, Hoskin DW. 2004. Adenosine acts through A2 receptors to inhibit IL-2-induced tyrosine phosphorylation of STAT5 in T lymphocytes: role of cyclic adenosine 3',5'-monophosphate and phosphatases. J Immunol 173:932-944. DOI: 10.4049/jimmunol.173.2.932.